MNXR148906: berbamunine synthase

Reaction: berbamunine + an oxidized flavin + 2 H2O = (R)-N-methylcoclaurine + a reduced flavin + O2 + (S)-N-methylcoclaurine
Not balanced or not checked.
Compounds:
- berbamunine (MNXM3218; chebi:57894), C36H42N2O6, charge 2, SMILES COC1=CC2=C(C=C1O)[C@H](CC1=CC=C(OC3=C(O)C=CC(C[C@@H]4C5=CC(O)=C(OC)C=C5CC[NH+]4C)=C3)C=C1)[NH+](C)CC2
- an oxidized flavin (MNXM729100; chebi:60531), C12H8N4O2*, charge -1, SMILES [*]N1C2=CC(C)=C(C)C=C2N=C2C(=O)[N-]C(=O)N=C21
- H2O (WATER; mnx:WATER), H2O, charge 0, SMILES [H]O[H]
- (R)-N-methylcoclaurine (MNXM6558; chebi:57755), C18H22NO3, charge 1, SMILES COC1=CC2=C(C=C1O)[C@@H](CC1=CC=C(O)C=C1)[NH+](C)CC2
- a reduced flavin (MNXM728238; chebi:62787), C12H11N4O2*, charge 0, SMILES [*]N1C2=CC(C)=C(C)C=C2NC2=C1NC(=O)NC2=O
- O2 (MNXM735438; chebi:15379), O2, charge 0, SMILES O=O
- (S)-N-methylcoclaurine (MNXM934; chebi:57993), C18H22NO3, charge 1, SMILES COC1=CC2=C(C=C1O)[C@H](CC1=CC=C(O)C=C1)[NH+](C)CC2
EC numbers: 1.14.19.66 (berbamunine synthase)

The same reaction in each source database:
- MetaCyc 1.1.3.34-RXN: (R)-N-methylcoclaurine + (S)-N-methylcoclaurine + dioxygen + a reduced [NADPH-hemoprotein reductase] => berbamunine + 2 H2O + an oxidized [NADPH-hemoprotein reductase]
